Reaction: Hyodeoxycholic acid-24glucuronide, HDCA-24G [side 1] + H(+) [side 2] + ADP [side 2] + phosphate [side 2] = Hyodeoxycholic acid-24glucuronide, HDCA-24G [side 2] + ATP [side 2] + H2O [side 2]
Mass and charge balanced. Transport between compartments.

The same reaction in each source database:
- BiGG: ADP C10H12N5O10P2 [cytosol] + H+ [cytosol] + Phosphate [cytosol] + Hyodeoxycholic acid-24glucuronide, HDCA-24G [extracellular] = ATP C10H12N5O13P3 [cytosol] + H2O H2O [cytosol] + Hyodeoxycholic acid-24glucuronide, HDCA-24G [cytosol]

Names: Glucuronidated bile acid excretion (HDCA-24G)

Source identifiers: BiGG HDCA24Gte
MetaNetX MNXR158105
